Transcription factor: KDM5D (lysine demethylase 5D)
Species: Homo sapiens
Database: CollecTRI
Content: signed transcription factor to target gene interactions collected from curated and text-mined resources

Targets with no sign in the literature, counted as activated by default (7):
- BBX (BBX high mobility group box domain containing): ExTRI; PMID 23624715
- BTK (Bruton tyrosine kinase): ExTRI; PMID 12615916
- COP1 (COP1 E3 ubiquitin ligase): ExTRI; PMID 12615916
- ECE1 (endothelin converting enzyme 1): ExTRI; PMID 9595399
- KDM5D (lysine demethylase 5D): ExTRI; PMID 23583450
- LPIN1 (lipin 1): ExTRI; PMID 23583450
- SERPINE1 (serpin family E member 1): ExTRI; PMID 14592829
